MNXR163833: [glycine cleavage system H]-N6-octanoyl-L-lysine:[lipoyl-carrier protein E2]-L-lysine octanoyltransferase

Reaction: Glycine cleavage system H (MNXM1089644) + [Lipoyl-carrier protein E2]-N6-octanoyl-L-lysine (MNXM1089647) = Lipoyl-carrier protein E2 (MNXM1089645) + [Glycine cleavage system H]-N6-octanoyl-L-lysine (MNXM1089646)
Not balanced or not checked.
Compounds:
- Glycine cleavage system H (MNXM1089644; keggC:C22157), H5N*, charge 0, SMILES [H]N([H])[*]([H])([H])[H]
- [Lipoyl-carrier protein E2]-N6-octanoyl-L-lysine (MNXM1089647; keggC:C22160), C8H16NO*, charge 0, SMILES [*]NC(=O)CCCCCCC
- Lipoyl-carrier protein E2 (MNXM1089645; keggC:C22158), H5N*, charge 0, SMILES [H]N([H])[*]([H])([H])[H]
- [Glycine cleavage system H]-N6-octanoyl-L-lysine (MNXM1089646; keggC:C22159), C8H16NO*, charge 0, SMILES [*]NC(=O)CCCCCCC
EC numbers: 2.3.1.204 (octanoyl-[GcvH]:protein N-octanoyltransferase)

The same reaction in each source database:
- KEGG R12425 ([glycine cleavage system H]-N6-octanoyl-L-lysine:[lipoyl-carrier protein E2]-L-lysine octanoyltransferase): [Glycine cleavage system H]-N6-octanoyl-L-lysine + Lipoyl-carrier protein E2 <=> Glycine cleavage system H + [Lipoyl-carrier protein E2]-N6-octanoyl-L-lysine
